Opioid receptor pathways (part 1 of 3)
Organism: Homo sapiens. WikiPathways WP5093.
Classified as: signaling pathway pertinent to the brain and nervous system

Opioid signaling from four receptor subtypes, involving the receptors OPRD1, OPRK1, OPRL1, and OPRM1.

How the pathway is wired (the order is not curated; it follows the arrows of the diagram):
1. OPRK1 leads to OPRK1 (dashed line)
2. OPRK1 leads to STAT3 {Y705} (dashed line)
3. OPRK1 leads to MAPK14 (dashed line)
4. OPRK1 leads to PKC dependent (dashed line)
5. OPRK1 leads to PI3K dependent (dashed line)
6. OPRK1 inhibits Calcium influx (dashed line)
7. RAC1 needs OPRK1 (dashed line)
8. OPRK1 leads to G-alpha-i/0 mediated (dashed line)
9. OPRK1 leads to PKC dependent + FOS + SLC6A4 + MAPK1 {Y187, T185} (dashed line)
10. OPRK1 leads to G beta gamma dependent + SRC {Y416} (this step is required for BDNF; dashed line)
11. TLR4 + cAMP/PKC alpha dependent needs OPRK1 (dashed line)
12. OPRK1 binds SLC6A3
13. OPRK1 leads to G beta gamma and PLC dependent + MAPK8 {T183} (dashed line)
14. OPRK1 leads to OPRK1:ARRB2 complex
15. OPRK1:ARRB2 complex leads to AKT1 {S473} (dashed line)
16. OPRK1 leads to OPRK1:ARR3 complex
17. OPRK1 inhibits cAMP accumulation (dashed line)
18. OPRK1:ARR3 complex leads to Analgesia
19. cAMP accumulation leads to Analgesia
20. cAMP accumulation leads to PKA dependent (dashed line)
21. KDR needs PKA dependent (dashed line)
22. NRP1 needs PKA dependent (dashed line)
23. KDR leads to Inhibition of vascular development in mouse endothelial cels
24. NRP1 leads to Inhibition of vascular development in mouse endothelial cels
25. STAT3 {Y705} leads to Neuro- protection from ischemic injury
26. MAPK14 leads to ARRB2 (dashed line)
27. PKC dependent -> (GATA4, NKX2-5, PDYN) (transcription/translation) (dashed line)
28. PI3K dependent inhibits NOS2 (dashed line)
29. PI3K dependent leads to AKT1 {S473} (dashed line)
30. NOS2 leads to Amileorate endothelial dysfunction in hyperlipidemic rats
31. AKT1 {S473} leads to NOS3 {S1177} (dashed line)
32. AKT1 {S473} leads to NFE2L2 [nucleus]
33. NOS3 {S1177} stimulates Nitric oxide production
34. Nitric oxide production leads to Amileorate endothelial dysfunction in hyperlipidemic rats
35. NFE2L2 [nucleus] -> HMOX1 [nucleus] (transcription/translation) (dashed line)
36. HMOX1 [nucleus] leads to Alleviation of seizure like neuron injury in rat hippocampal neurons
37. Calcium influx -> GJA1 (transcription/translation) (dashed line)
38. GJA1 leads to Anti-arrhythmic effect in rat ventricles
39. G-alpha-i/0 mediated leads to AKT1 {S473} (dashed line)
40. G-alpha-i/0 mediated leads to MAPK1 {Y187, T185} (dashed line)
41. PKC dependent -> SLC9A1 RNA (transcription/translation) (dashed line)
42. SLC9A1 RNA leads to Increase in intracellular pH in rat heart
43. G beta gamma dependent leads to PTK2 {Y397} (dashed line)
44. G beta gamma dependent leads to SRC {Y416} (dashed line)
45. PTK2 {Y397} leads to PTK2 {Y397}:SRC {Y416} complex
46. PTK2 {Y397} leads to SOS mediated (dashed line)
47. PTK2 {Y397}:SRC {Y416} complex leads to Regulation of inflammatory response
48. SOS mediated leads to CDC42 (dashed line)
49. SOS mediated leads to RAC1 (dashed line)
50. CDC42 leads to MAPK8 {T183} (dashed line)
51. MAPK8 {T183} leads to MAPK9 {Y185}
52. MAPK9 {Y185} leads to Regulation of inflammatory response
53. RAC1 leads to MAPK8 {T183} (dashed line)
54. SRC {Y416} leads to PTK2 {Y397}:SRC {Y416} complex
55. SRC {Y416} leads to SOS mediated (dashed line)
56. RELA needs TLR4 (dashed line)
57. TNF needs RELA (dashed line)
58. TNF leads to Reduced apoptosis of cardiomyocyte in I/R model of rat and mouse
59. SLC6A3 stimulates Uptake of Dopamine
60. Uptake of Dopamine leads to Regulation of dopamine signaling
61. G beta gamma and PLC dependent stimulates Increase in Diacylglycerol and Ca2+
62. Increase in Diacylglycerol and Ca2+ leads to PKC and Ras dependent
63. PKC and Ras dependent leads to PTK2B
64. PTK2B leads to (MAPK1 {T185, Y187}, MAPK3 {T202, Y204})
65. (MAPK1 {T185, Y187}, MAPK3 {T202, Y204}) leads to Mitogenesis
66. OPRD1 leads to Gi/G0 dependent
67. OPRD1 leads to ARRB1
68. OPRD1 leads to ARRB2
69. OPRD1 leads to G beta gamma activation of PI3K-mediated + Gi/Go,PI3K and FRAP/RAFT dependent + PI3K dependent
70. OPRD1 leads to G-alpha16 mediated + ARF-GTP dependent + MAPK14 {T180, Y182} + MAPK1 {Y187, T185} + PRKCA {S657} + GNAI3 + GRK2 dependent (dashed line)
71. OPRD1 leads to OPRD1 {S363} (dashed line)
72. PCNA (ATP5F1C) needs OPRD1 (dashed line)
73. SQSTM1 + GPX1 + SOD1 + Ca2+/Calmodulin and PKC dependent + PRKCE dependent needs OPRD1 (this step is required for CASP3; this step is required for ITGAM; this step -> MAP1LC3B (transcription/translation); dashed line)
74. Gi/G0 dependent leads to SRC {T416} (dashed line)
75. Gi/G0 dependent leads to STAT5B {Y699} (dashed line)
76. SRC {T416} leads to MEK dependent (dashed line)
77. MEK dependent leads to (MAPK1 {Y187, T185}, MAPK3 {T202, Y204}) (dashed line)
78. (MAPK1 {Y187, T185}, MAPK3 {T202, Y204}) leads to 2-deoxy-D- glucose uptake (dashed line)
79. (MAPK1 {Y187, T185}, MAPK3 {T202, Y204}) leads to MAPK14 {T180, Y182} (dashed line)
80. 2-deoxy-D- glucose uptake leads to Regulation of glucose homeostasis
81. MAPK14 {T180, Y182} -> SLC1A3 (transcription/translation) (dashed line)
82. MAPK14 {T180, Y182} -> SLC1A2 (transcription/translation) (dashed line)
83. STAT5B {Y699} -> TUBB3 (transcription/translation) (dashed line)
84. STAT5B {Y699} -> SYP (transcription/translation) (dashed line)
85. STAT5B {Y699} -> NCAM1 (transcription/translation) (dashed line)
86. TUBB3 leads to Neuronal development through modulation of cytoskeletal dynamics
87. SYP leads to Neuronal development through modulation of cytoskeletal dynamics
88. NCAM1 leads to Neuronal development through modulation of cytoskeletal dynamics
89. G beta gamma activation of PI3K-mediated leads to SRC {Y416} (dashed line)
90. SRC {Y416} leads to GNAI2 (dashed line)
91. G-alpha16 mediated leads to PLCB3 (dashed line)
92. PLCB3 stimulates IP3 accumulation (dashed line)
93. IP3 accumulation leads to Anti nociception
94. OPRD1 {S363} inhibits Adenylyl cyclase (dashed line)
95. Adenylyl cyclase leads to Desensitization and opioid tolerance
96. PCNA (ATP5F1C) leads to Decreased profileration in rat cholangiocytes
97. SQSTM1 leads to Increased autophagy in cardiomyocyte protection in rats
98. OPRL1 leads to OPRL1 (dashed line)
99. OPRL1 leads to PKA dependent (promoted by OPRD1; dashed line)
100. OPRL1 leads to OPRL1:CACNA1B complex (dashed line)
101. OPRL1 leads to PKC dependent (dashed line)
102. OPRL1 leads to Gi/G0, PI3K and SOS dependent
103. PKA dependent leads to MAPK14 {T180, Y182} (dashed line)
104. MAPK14 {T180, Y182} leads to ATF2 (dashed line)
105. MAPK14 {T180, Y182} leads to MBP (dashed line)
106. ATF2 leads to Physiological function of the nervous system
107. MBP leads to Physiological function of the nervous system
108. OPRL1:CACNA1B complex inhibits Calcium influx (dashed line)
109. Calcium influx leads to Regulation of calcium in pain pathway rat DRG neurons
110. PKC dependent leads to (MAPK1 {T185, Y187}, MAPK3 {Y204, T202}) (dashed line)
111. (MAPK1 {T185, Y187}, MAPK3 {Y204, T202}) leads to Physiological function of the nervous system
112. Gi/G0, PI3K and SOS dependent leads to (MAPK1, MAPK3) (dashed line)
113. (MAPK1, MAPK3) leads to Receptor desensitization and anti-opioid effect
114. OPRM1 leads to OPRM1:WLS complex
115. OPRM1 leads to RGS9 {S475} (dashed line)
116. OPRM1 leads to OPRM1:NISCH complex
117. OPRM1 leads to OPRM1:TRPM8 complex
118. OPRM1 leads to RGS4:OPRM1:GNAO1 complex
119. OPRM1 leads to ARRB1:OPRM1 complex
120. OPRM1 leads to ARR3:OPRM1 complex
121. OPRM1 leads to OPRM1 (dashed line)
122. OPRM1 leads to GNAI3 + G-beta gamma dependent + G-alpha16 mediated + PLD2 dependent (dashed line)
123. OPRM1 leads to G beta-gamma/ PLC/PKC mediated (dashed line)
124. OPRM1 leads to ARF6 dependent + PIK3CG (this step -> ECE2 (transcription/translation); dashed line)
125. OPRM1 leads to OPRM1 {T378, S377, T372, S358} (dashed line)
126. OPRM1 leads to PRKCG {S729} + MTOR {S2448} + SRC {Y416} + MAPK14 {T180, Y182} + KDR {Y1212} + PRKCZ {T410} + (MAPK8 {Y185}, MAPK9 {T185}) (dashed line)
127. OPRM1 leads to MEK/ERK dependent + PKC dependent + beta-arrestin dependent + OPRM1:HDAC1 complex (this step -> TNF (transcription/translation); this step -> CDK5R1 (transcription/translation); this step -> PCNA (ATP5F1C) (transcription/translation); this step is required for (CAP1 RNA, CBLN1 RNA, PIK3R1, RAMP3 RNA, HPCA RNA, NRN1 RNA, CACNB2 RNA, PLEKHG1 RNA, CELF2 RNA, CCK RNA); dashed line)
128. NTRK2 [nucleus] + NOS dependent needs OPRM1 (this step -> MBP (transcription/translation); this step -> FTH1 (FTH1P3) [nucleus] (transcription/translation); this step is required for BCL2 [nucleus]; this step -> FAS [nucleus] (transcription/translation); this step -> ADCY1 (transcription/translation); this step -> ADCY8 (transcription/translation); this step is required for CRHR1 (LINC02210-CRHR1) [nucleus]; this step is required for HTR1A [nucleus]; this step -> (AIF1, P2RX4) (transcription/translation); this step -> GCK [nucleus] (transcription/translation); this step is required for IRS2 [nucleus]; this step is required for BDNF [nucleus]; dashed line)
129. OPRM1:WLS complex leads to OPRM1:WLS complex
130. OPRM1:WLS complex inhibits Wnt2 secretion (dashed line)
131. Wnt2 secretion leads to Opioid dependence
132. RGS9 {S475} leads to RGS9:YWHAQ complex
133. RGS9 {S475} leads to RGS9:GNAI2 complex
134. RGS9 {S475} leads to RGS9:GNAZ complex
135. RGS9:YWHAQ complex leads to Desensitization and tolerance development in mouse PAG synaptosomes
136. RGS9:GNAI2 complex leads to Desensitization and tolerance development in mouse PAG synaptosomes
137. RGS9:GNAZ complex leads to Desensitization and tolerance development in mouse PAG synaptosomes
138. OPRM1:NISCH complex leads to PM; CY (OPRM1)
139. OPRM1:TRPM8 complex leads to OPRM1:TRPM8 complex
140. OPRM1:TRPM8 complex leads to Modulation of thermo- sensation
141. G beta-gamma/ PLC/PKC mediated leads to OPRM1 {T378, S377, T372, S358} + PDK1 {Y376, Y373} (also taking part, side not shown in the drawing: OPRM1; this step -> RGS4 (transcription/translation); dashed line)
142. OPRM1 {T378, S377, T372, S358} leads to OPRM1
143. OPRM1 {T378, S377, T372, S358} leads to ARRB2
144. OPRM1 {T378, S377, T372, S358} -> ECE2 (transcription/translation) (dashed line)
145. OPRM1 leads to Desensitization and opioid tolerance
146. OPRM1 leads to (MAPK1 {T185, Y187}, MAPK3 {Y204, T202}) (dashed line)
147. (MAPK1 {T185, Y187}, MAPK3 {Y204, T202}) leads to ELK1 {S383} (dashed line)
148. ELK1 {S383} leads to Hematopoietic stem cell proliferation and differentiation in cord blood hematopoietic stem cells
149. ARRB2 leads to Synergistic antinociceptive activity
150. ECE2 leads to Endosome (dashed line)
151. Endosome leads to (ECE2, OPRM1)
152. (ECE2, OPRM1) leads to Receptor recycling
153. ARF6 dependent leads to PLD2 (dashed line)
154. PLD2 leads to NADH/NADPH oxidase dependent (dashed line)
155. NADH/NADPH oxidase dependent stimulates Hydrogen peroxide production
156. Hydrogen peroxide production leads to Long-term redox-sensitive signaling events in rats
157. PRKCG {S729} leads to MAPK8 {T183} (dashed line)
158. THBS1 RNA [nucleus] needs MEK/ERK dependent (dashed line)
159. MEK/ERK dependent -> DLG4 RNA [nucleus] (transcription/translation) (this step -> HOMER1 RNA [nucleus] (transcription/translation); this step -> SYT1 RNA [nucleus] (transcription/translation); dashed line)
160. OPRD1:OPRM1 complex leads to OPRD1:OPRM1 complex
161. OPRD1:OPRM1 complex leads to GNAI3 (dashed line)
162. OPRM1 leads to OPRM1
163. OPRK1 leads to OPRK1
164. OPRD1 binds OPRD1
165. Gi/Go,PI3K and FRAP/RAFT dependent leads to PI3K independent (dashed line)
166. Gi/Go,PI3K and FRAP/RAFT dependent leads to RPS6KB1 (dashed line)
167. PI3K independent leads to AKT1 {S473, T308} (dashed line)
168. PI3K independent leads to (MAPK1, MAPK3)
169. AKT1 {S473, T308} leads to (MAPK1, MAPK3) (dashed line)
170. AKT1 {S473, T308} leads to GSK3B {S9} (dashed line)
171. AKT1 {S473, T308} leads to JNK dependent (dashed line)
172. AKT1 {S473, T308} leads to 2-deoxy-D- glucose uptake (dashed line)
173. (MAPK1, MAPK3) leads to EGFR {Y1173} (dashed line)
174. (MAPK1, MAPK3) leads to Mitogenesis
175. GSK3B {S9} leads to Neuro- protective effect in rat nuclear accumbens
176. JNK dependent leads to JUN {S63} (dashed line)
177. JUN {S63} leads to Modulation of T-cell function in mouse splenocytes
178. RPS6KB1 leads to Mitogenesis
179. PLD2 dependent stimulates Phosphatidic acid synthesis
180. Phosphatidic acid synthesis stimulates Diacylglycerol
181. Diacylglycerol leads to MAPK14 {T180, Y182} (dashed line)
182. Diacylglycerol leads to EEA1 (dashed line)
183. MAPK14 {T180, Y182} leads to PM; CY (OPRM1)
184. MAPK14 {T180, Y182} leads to MOR/DOR endocytosis
185. MAPK14 {T180, Y182} leads to Immuno- modulation in human T-lymphocytes
186. MAPK14 {T180, Y182} leads to ELK1 {S383} (dashed line)
187. EEA1 leads to PM; CY (OPRM1)
188. EEA1 leads to OPRD1
189. EEA1 leads to MOR/DOR endocytosis
190. OPRD1 leads to Desensitization and opioid tolerance
191. OPRD1 leads to MAPK1 {T185, Y187} (dashed line)
192. PI3K dependent leads to IGF1R {Y1135, Y1136} (dashed line)
193. PI3K dependent leads to AKT1 {S473, T308} (dashed line)
194. PI3K dependent leads to PRKCZ {T410} (dashed line)
195. PRKCZ {T410} leads to 2-deoxy-D- glucose uptake (dashed line)
196. GRK2 dependent leads to OPRD1 {S363}
197. ARF-GTP dependent leads to PLD2 (dashed line)
198. PLD2 leads to CY; PM (dashed line)
199. PLD2 leads to Desensitization and opioid tolerance
200. PIK3CG leads to AKT {S473, T308} (dashed line)
201. AKT {S473, T308} leads to NOS1 {S1417} (dashed line)
202. NOS1 {S1417} leads to RGS17
203. NOS1 {S1417} leads to Opioid-induced analgesia in mouse sensory neurons
204. RGS17 leads to NOS1:OPRM1 complex
205. RGS17 leads to Nociception mouse PAG synaptosomes
206. NOS1:OPRM1 complex leads to GRIN2A {Y1325} (dashed line)
207. NOS1:OPRM1 complex leads to GRIN1 {S890} (dashed line)
208. GRIN2A {Y1325} leads to CAMK2A {T286} (dashed line)
209. CAMK2A {T286} leads to Anti-nociceptive tolerance in mouse
210. GRIN1 {S890} leads to CAMK2A {T286} (dashed line)
211. G-beta gamma dependent leads to PLCB3 (dashed line)
212. SRC {Y416} leads to GRIN2B {Y1472} (dashed line)
213. GRIN2B {Y1472} leads to Antidepressant response in mouse primary hippocampus
214. (MAPK1 {Y187, T185}, MAPK3 {T202, Y204}) leads to RPS6KA1 (dashed line)
215. RPS6KA1 leads to ELK1 {S383} (dashed line)
216. ELK1 {S383} -> MMP9 (transcription/translation) (dashed line)
217. ELK1 {S383} -> MMP2 (transcription/translation) (dashed line)
218. MMP9 leads to Wound repair in keratinocytes
219. MMP2 leads to Wound repair in keratinocytes
220. BDNF leads to Antidepressant response in mouse primary hippocampus
221. GNAI2:RGS12 complex inhibits cAMP accumulation (dashed line)
222. cAMP accumulation leads to Muscle relaxation rabbit cultured smooth muscle cells
223. PDK1 {Y376, Y373} leads to PRKCZ
224. PRKCZ leads to PRKCZ {T410} (dashed line)
225. PRKCZ {T410} leads to PRKCZ:CCR5 complex
226. PRKCZ {T410} leads to MAPK1 {T185, Y187} (dashed line)
227. PRKCZ:CCR5 complex leads to CCR5 {S349} (dashed line)
228. CCR5 {S349} leads to Role in inflammatory response
229. SLC6A4 stimulates Uptake of Dopamine
230. SRC {Y416} leads to OPRM1 {Y336} (dashed line)
231. OPRM1 {Y336} leads to KRAS {T340}
232. KRAS {T340} leads to RAF1 {Y340, Y341}
233. RAF1 {Y340, Y341} leads to OPRM1 (KRAS:SRC:RAF1 complex)
234. OPRM1 (KRAS:SRC:RAF1 complex) leads to MAP2K1 (dashed line)
235. MAP2K1 leads to OPRM1 (ADCY5:ADCY6 complex)
236. OPRM1 (ADCY5:ADCY6 complex) leads to Adenylyl cyclase superactivation
237. Adenylyl cyclase superactivation leads to Shift from GPCR to RTK signaling
238. Shift from GPCR to RTK signaling leads to Opioid drug addiction
239. CAMK2A {T286} leads to Decreased profileration in rat cholangiocytes
240. MAPK3 {Y204, T202} leads to Internalization of opioid receptors
241. Src and PKC dependent leads to MAPK9 (dashed line)
242. MAPK9 leads to Acute antinocipetive response in mouse
243. GRK3-Arrestin2 and Src dependent leads to MAPK9 (dashed line)
244. Gi/Go and PI3K dependent leads to AKT1 {S473}
245. AKT1 {S473} leads to MTOR {S2448}
246. AKT1 {S473} leads to GSK3B {S9} (dashed line)
247. AKT1 {S473} -> E2F1 (transcription/translation) (dashed line)
248. MTOR {S2448} leads to RPS6KB1 {S424, T389, T421} (dashed line)
249. RPS6KB1 {S424, T389, T421} leads to EIF4EBP2 (dashed line)
250. GSK3B {S9} leads to Regulation of neuronal development, long term memory and synaptic plasticity (dashed line)
251. E2F1 leads to E2F1:YY1 complex
252. E2F1 leads to E2F1:YY1 complex + E2F1:SP1 complex
253. E2F1:YY1 complex leads to E2F1 [nucleus]
254. E2F1 [nucleus] binds OPRM1 {DNA} [nucleus]
255. OPRM1 {DNA} [nucleus] -> OPRM1 [nucleus] (transcription/translation) (dashed line)
256. OPRM1 [nucleus] leads to Regulation of Mu-opioid receptor gene expression in lymphocytes
257. PI3K and FRAP/mTOR dependent leads to RPS6KB1 {S424, T389, T421} (dashed line)
258. PRKCA {S657} leads to Decreased profileration in rat cholangiocytes
259. PPP3CA leads to OPRM1 (FKBP1A)
260. OPRM1 (FKBP1A) leads to PRKCE (dashed line)
261. PRKCE leads to GNAI2 {S303, S144, S44} (dashed line)
262. PRKCE leads to (MAPK1 {T185, Y187}, MAPK3 {Y204, T202}) (dashed line)
263. PRKCE leads to GRK2
264. GNAI2 {S303, S144, S44} leads to Desensitization and tolerance development (dashed line)
265. (MAPK1 {T185, Y187}, MAPK3 {Y204, T202}) leads to Desensitization and tolerance development (dashed line)
266. AP1-NFAT mediated -> IL4 RNA (transcription/translation) (dashed line)
267. IL4 RNA leads to Immuno- modulation in human T-lymphocytes
268. PKC/MEK mediated -> ARC (transcription/translation) (dashed line)
269. ARC leads to Opiate dependence and addiction
270. FOS leads to MAPK1 {Y187, T185} (dashed line)
271. FOS leads to Normal bone homeostasis mice hypothalamic arcuate nucleus neurons
272. PCNA (ATP5F1C) leads to Increased profileration in rat cholangiocytes
273. ADCY8 stimulates cAMP accumulation (dashed line)
274. cAMP accumulation leads to CREB1 {S133}
275. CREB1 {S133} leads to Opioid addiction in mouse brain
276. ADCY1 stimulates cAMP accumulation (dashed line)
277. Gi/G0-PI3K dependent leads to SOS mediated (dashed line)
278. (MAPK1 {Y187, T185}, MAPK3 {Y204, T202}) -> SLC6A3 (transcription/translation) (dashed line)
279. (MAPK1 {Y187, T185}, MAPK3 {Y204, T202}) leads to Normal bone homeostasis mice hypothalamic arcuate nucleus neurons
280. (MAPK1 {Y187, T185}, MAPK3 {Y204, T202}) leads to Inhibition of thermal allodynia
281. cAMP/PKC alpha dependent leads to CREB1 {S133}
282. CREB1 {S133} -> (XYLT1 RNA, B4GALT7 RNA, B3GALT6 RNA, B3GALNT1 RNA, GALNT1 RNA) (transcription/translation) (dashed line)
283. CREB1 {S133} -> PRG4 (transcription/translation) (dashed line)
284. EIF4EBP1 leads to Regulation of neuronal development, long term memory and synaptic plasticity (dashed line)
285. PRKCE dependent leads to STAT3 {S727} (dashed line)
286. STAT3 {S727} -> MCL1 (transcription/translation) (dashed line)
287. MCL1 leads to Survival of mesenchymal stem cells derieved from bone marrow of rat
288. CASP3 leads to Neuroprotection from hypoxic injury in I/R rat brain
289. SOD1 stimulates Reduction of NO and Malondialdehyde production (dashed line)
290. Reduction of NO and Malondialdehyde production leads to Neuroprotection from hypoxic injury in I/R rat brain
291. (MAPK8 {Y185}, MAPK9 {T185}) -> NOTCH1 (transcription/translation) (dashed line)
292. NOTCH1 leads to MAPK1 {T185, Y187} (dashed line)
293. NOTCH1 -> PRKCG (transcription/translation) (dashed line)
294. NOTCH1 -> PRKCE (transcription/translation) (dashed line)
295. NOTCH1 leads to HDAC1 [nucleus] (dashed line)
296. PRKCG leads to PRKCG {T512} (dashed line)
297. PRKCG {T512} leads to OPRM1
298. OPRM1 leads to Neuron glia interaction underlying morphine tolerance in mouse spinal cord
299. PRKCE leads to PRKCE {S729} (dashed line)
300. PRKCE {S729} leads to OPRM1
301. HDAC1 [nucleus] -> DNMT3A [nucleus] (transcription/translation) (dashed line)
302. DNMT3A [nucleus] leads to Neuron glia interaction underlying morphine tolerance in mouse spinal cord
303. GPX1 stimulates Reduction of NO and Malondialdehyde production (dashed line)
304. beta-arrestin dependent leads to MAPK1 {T185, Y187} (dashed line)
305. PKC dependent leads to (MAPK1 {T185, Y187}, MAPK3 {T202, Y204}) (dashed line)
306. (MAPK1 {T185, Y187}, MAPK3 {T202, Y204}) -> BDNF RNA (transcription/translation) (dashed line)
307. (MAPK1 {T185, Y187}, MAPK3 {T202, Y204}) leads to RPS6KA1 {S363, T359} (dashed line)
308. MIR190A needs (MAPK1 {T185, Y187}, MAPK3 {T202, Y204}) (dashed line)
309. (MAPK1 {T185, Y187}, MAPK3 {T202, Y204}) leads to STAT3 {S727} [nucleus] (dashed line)
310. BDNF RNA leads to Microglial activation in mouse EOC2 cells
311. RPS6KA1 {S363, T359} leads to STAT3 {S727} [nucleus] (dashed line)
312. STAT3 {S727} [nucleus] -> (PTGS2 RNA, CCND1 (ADRB3) RNA, MYC RNA, REG3A RNA, IL6 RNA, TNF RNA, IL1B RNA, IFNG RNA) (transcription/translation) (dashed line)
313. (IL6 RNA, TNF RNA, IL1B RNA, IFNG RNA) needs STAT3 {S727} [nucleus] (dashed line)
314. STAT3 {S727} [nucleus] leads to Angiogenesis mouse retinal endothelial cells
315. STAT3 {S727} [nucleus] leads to Neuroprotection/ Neuronal survival
316. STAT3 {S727} [nucleus] leads to Opiate analgesia and tolerance
317. MIR190A -> NEUROD1 (NFKB1) (transcription/translation) (dashed line)
318. NEUROD1 (NFKB1) leads to Increase in dendritic spine stability in rat hippocampal neurons
319. ITGAM leads to Neuroprotection from ischemic injury
320. Ca2+/Calmodulin and PKC dependent leads to CREB1 {S133}
321. CREB1 {S133} leads to Opioid-induced constipation in rat enteric neurons
322. MAPK9 {T185} leads to JUN {S73} (dashed line)
323. JUN {S73} -> GFAP (transcription/translation) (dashed line)
324. GFAP leads to Thermal hyperalgesia in mouse spinal glial cells
325. MAPK8 {T183} leads to Inhibition of thermal allodynia
326. NOS dependent inhibits JUN (dashed line)
327. CD14 needs JUN (dashed line)
328. CD14 leads to Regulation of proinflammatory mediators in mouse spinal glial cells
329. RGS4 leads to Opiate tolerance, dependance and withdrawal in rat prefrontal cortex
330. MBP leads to Oligodendrocyte differentiation
331. (GRK2, GRK3) leads to Receptor desensitization
332. Glutamate uptake leads to Regulation of glutamate homeostasis in mouse astrocytes
333. Cleaved CASP1 (NLRP1:PYCARD complex) leads to Cleavage of CASP1 (dashed line)
334. Cleavage of CASP1 leads to CASP1 [nucleus] (dashed line)
335. CASP1 [nucleus] leads to CASP1 [nucleus] (dashed line)
336. CASP1 [nucleus] -> IL1B (transcription/translation) (dashed line)
337. IL1B leads to Extracellular matrix (dashed line)
338. IL1B leads to Morphine antinociceptive tolerance
339. KDR {Y1212} leads to STAT3 {S727} [nucleus]
340. KDR {Y1212} leads to STAT3 {S727} [nucleus] (dashed line)
341. ADM -> CALCA [nucleus] (transcription/translation) (dashed line)
342. CALCA [nucleus] leads to Tolerance and Hyperalgesia in rat DRG neurons
343. CDK5R1 leads to CDK5 (dashed line)
344. CDK5 leads to STAT3 {S727} [nucleus] (dashed line)
345. CDK5 leads to Reduced PARP cleavage (dashed line)
346. Reduced PARP cleavage leads to Neuroprotection/ Neuronal survival
347. OPRM1:HDAC1 complex leads to Neuron glia interaction underlying morphine tolerance in mouse spinal cord
348. (AIF1, P2RX4) leads to Microglial migration in rat
349. E2F1:SP1 complex leads to E2F1 [nucleus]
350. (BCL2, BAX, FAS, FASLG) leads to Apoptosis in human promyelocytic cells
351. IRS2 [nucleus] leads to Insulin signaling in rat primary neuronal cells
352. GCK [nucleus] leads to Glycogen storage in rat cortex and hypothalamus
353. GATA4 leads to Cardiac differentiation in embryonic stem cells
354. RGS9 [nucleus] leads to Analgesic response in mouse D2-type neurons
355. FTH1 (FTH1P3) [nucleus] leads to Downregulates CXCR4-based chemotaxis in rat cortical neurons

Also drawn, without a connecting line: PGM1; GNAI2; TUBB; GNA12; NEU2; UBQLN1; JUP; RPLP2; ALDH9A1; HSPA8; IL1B [extracellular matrix]

Members (178): PIK3CG, OPRM1, RELA, PLD2, MAP2K1, KRAS, RAF1, SRC, AKT1, NOS2, NOS3, OPRD1, PRKCE, OPRK1, PPP3CA, FKBP1A, SLC6A3, FOS, ELK1, MAPK1, MAPK3, OPRL1, GSK3B, RPS6KB1, EIF4EBP1, EIF4EBP2, TNF, MTOR, GPX1, CASP3, TLR4, ADCY5, ADCY6, PRKCZ, MAPK8, RAC1, CDC42, SOD1, PLCB3, PTK2, MAPK14, IL4, EEA1, PDGFRB, KDR, CDK5R1, CDK5, STAT3, RPS6KA1, GNAI2, PDK1, CCR5, MBP, MAPK9, ARR3, RGS9, ARRB2, CREB1, SLC9A1, PTK2B, FTH1P3, IGF1R, RGS4, MCL1, GNAO1, BDNF, BCL2, BAX, FAS, FASLG, GRK2, GRK3, GATA4, NKX2-5, PDYN, ARRB1, CD14, ADCY1, ADCY8, GRIN1, GRIN2A, CAMK2A, NISCH, GRIN2B, ITGAM, STAT5B, NCAM1, SYP, TUBB3, TRPM8, NTRK2, LINC02210-CRHR1, HTR1A, PRG4, XYLT1, B4GALT7, B3GALT6, B3GALNT1, GALNT1, CASP1, IL1B, SLC1A3, SLC1A2, ECE2, NRP1, NOS1, RGS17, THBS1, HOMER1, DLG4, SYT1, AIF1, P2RX4, MMP2, MMP9, PTGDS, SGK1, APOD, AQP4, APLN, WLS, CACNA1B, E2F1, YY1, SP1, GNAZ, YWHAQ, RGS12, NEU2, GNA12, RPLP2, JUP, PGM1, UBQLN1, TUBB, HSPA8, ALDH9A1, ATP5F1C, PRKCA, ARC, GCK, IRS2, MIR190A, NFKB1, ADM, CALCA, GJA1, PTGS2, ADRB3, MYC, REG3A, PRKCG, JUN, GFAP, CAP1, CBLN1, PIK3R1, RAMP3, HPCA, NRN1, CACNB2, PLEKHG1, CELF2, CCK, GNAI3, SLC6A4, NOTCH1, HDAC1, DNMT3A, NFE2L2, HMOX1, MAP1LC3B, SQSTM1, ATF2, EGFR, IL6, IFNG, AKT

Compounds: Calcium influx, Phosphatidic acid synthesis, Diacylglycerol (CHEBI:88364)

Diagram labels: HEK293 cells; CHO cells; SH-SY5Y cells; NG108-15 cells; CHO and COS-7 cells; COS-7 cells; HaCaT cells; D2 cells; mouse splenocytes; EM4 cells; M13 cells; COS-7 and THP1 cells; Neuro2A cells; SKSNH cells; C6 glioma cells; Human chondriocytes; CEMx174 cells; Extracellular matrix; Inflammasome; LEGEND; Protein up-regulation; Protein down-regulation; mRNA up-regulation; mRNA down-regulation; Protein Activation; OPRK1; OPRM1; Positive regulation of gene expression; Negative regulation of gene expression; OPRD1; OPRL1; Leads to through unknown mechanism; Leads to through known mechanism; OPRD1-OPRM1 heteromer; Stimulation; Ligand; Phosphorylation; Inhibition; Transport; U50,488H; DPDPE; DADLE; U69,593; Phosphorylation site and residue; DALDA; Dynorphin A; DNA; DNA binding; Salvinorin A; SNC80; Translocation; DSLET; 6' GNTI; Plasma membrane; DAMGO; Fentanyl; Cytoplasm; Nucleus; Morphine; Enkaphelin; ECM; Deltorphin; Nociceptin; Cell line; Chronic treatment of ligand
Notes on components:
- PIK3CG: [Pubmed:24654606] have hown that morphine stimulates MOR and induces activation of PIK3CG in SK-N-LO cells and mouse sensory neurons
- OPRM1: [Pubmed: 19666113] have shown that DAMGO stimulates OPRM1 and induces translocation of OPRM1 from cell membrane to cytosol in HEK293 cells